Curated model of A. baumannii AB0057 (BioModels MODEL2406250011): Purine synthesis
Organism: Acinetobacter baumannii AB0057
12 reactions and 12 genes.

reaction | equation | compartment | EC | gene rule | PMID
ADSL1r: Adenylsuccinate lyase | N6-(1,2-Dicarboxyethyl)-AMP <-> AMP + Fumarate | cytoplasm | 4.3.2.2 | 480119.5.peg.2767 | -
ADSL2r: Adenylosuccinate lyase | (S)-2-[5-Amino-1-(5-phospho-D-ribosyl)imidazole-4-carboxamido]succinate <-> 5-Amino-1-(5-Phospho-D-ribosyl)imidazole-4-carboxamide + Fumarate | cytoplasm | 4.3.2.2 | 480119.5.peg.2767 | -
AICART: Phosphoribosylaminoimidazolecarboxamide formyltransferase | 10-Formyltetrahydrofolate + 5-Amino-1-(5-Phospho-D-ribosyl)imidazole-4-carboxamide <-> 5-Formamido-1-(5-phospho-D-ribosyl)imidazole-4-carboxamide + 5,6,7,8-Tetrahydrofolate | cytoplasm | 2.1.2.3 | 480119.5.peg.2438 | -
IMPC: IMP cyclohydrolase | H2O + IMP <-> 5-Formamido-1-(5-phospho-D-ribosyl)imidazole-4-carboxamide | cytoplasm | 2.1.2.3, 3.5.4.10 | 480119.5.peg.2438 | -
GLUPRT: Glutamine phosphoribosyldiphosphate amidotransferase | L-glutamine + H2O + 5-Phospho-alpha-D-ribose 1-diphosphate -> L-glutamate(1-) + Diphosphate + 5-Phospho-beta-D-ribosylamine | cytoplasm | 2.4.2.14 | 480119.5.peg.2518 | -
PRAGS: phosphoribosylglycinamide synthetase | ATP + Glycine + 5-Phospho-beta-D-ribosylamine -> ADP + N1-(5-Phospho-D-ribosyl)glycinamide + H+ + phosphate | cytoplasm | 6.3.4.13 | 480119.5.peg.2439 | -
GARFTi: phosphoribosylglycinamide formyltransferase, irreversible | 10-Formyltetrahydrofolate + N1-(5-Phospho-D-ribosyl)glycinamide -> N2-Formyl-N1-(5-phospho-D-ribosyl)glycinamide + H+ + 5,6,7,8-Tetrahydrofolate | cytoplasm | 2.1.2.2 | 480119.5.peg.1659 or 480119.5.peg.2910 | -
PRFGS: Phosphoribosylformylglycinamidine synthase | ATP + N2-Formyl-N1-(5-phospho-D-ribosyl)glycinamide + L-glutamine + H2O -> ADP + 2-(Formamido)-N1-(5-phospho-D-ribosyl)acetamidine + L-glutamate(1-) + H+ + phosphate | cytoplasm | 6.3.5.3 | 480119.5.peg.2887 | -
PRAIS: Phosphoribosylaminoimidazole synthase | ATP + 2-(Formamido)-N1-(5-phospho-D-ribosyl)acetamidine -> ADP + 5-amino-1-(5-phospho-D-ribosyl)imidazole + 2 H+ + phosphate | cytoplasm | 6.3.3.1 | 480119.5.peg.2909 | -
AIRC4: NCAIR synthetase and NCAIR mutase | 5-amino-1-(5-phospho-D-ribosyl)imidazole + ATP + Bicarbonate -> 5-amino-1-(5-phospho-D-ribosyl)imidazole-4-carboxylate + ADP + H+ + phosphate | cytoplasm | 4.1.1.21 | 480119.5.peg.49 or 480119.5.peg.50 | -
PRASCSi: Phosphoribosylaminoimidazolesuccinocarboxamide synthase | 5-amino-1-(5-phospho-D-ribosyl)imidazole-4-carboxylate + L-aspartate(1-) + ATP -> (S)-2-[5-Amino-1-(5-phospho-D-ribosyl)imidazole-4-carboxamido]succinate + ADP + H+ + phosphate | cytoplasm | 6.3.2.6 | 480119.5.peg.3731 | -
GART: GAR transformylase-T | ATP + Formate + N1-(5-Phospho-D-ribosyl)glycinamide -> ADP + N2-Formyl-N1-(5-phospho-D-ribosyl)glycinamide + H+ + phosphate | cytoplasm | 2.1.2.- | g.1744.peg.516 | -